# Progressive supranuclear palsy
KEGG disease H00077
Also called: Steele-Richardson-Olszewski syndrome
Category: Neurodegenerative disease

Progressive supranuclear palsy (PSNP) is a progressing degenerative disease belonging to the family of tauopathies caused by abnormalities in the microtubule-associated protein, tau. PSP presents with an atypical parkinsonism characterized by progressive axial rigidity, vertical gaze palsy, dysarthria and dysphagia. Although the majority of cases of progressive supranuclear palsy appear to be sporadic, the scarcity of familial cases may lack of recognition of the variable phenotypic expression of PSP. One in every 100,000 Americans over the age of 60 have PSP and patients are usually middle-aged or elderly, and men are affected more often than women.

## Genes
MAPT (microtubule associated protein tau)

## Pathways
MAPK signaling pathway (hsa04010)

## Networks
Cytoskeleton in neurons (nt06541)

## Parent group
Frontotemporal lobar degeneration

## Subgroups
Parkinson-dementia syndrome

## Classification
Human diseases in ICD-11 classification > 08 Diseases of the nervous system > Movement disorders > 8A00  Parkinsonism
Pathway-based classification of diseases > Cellular process > nt06541  Cytoskeleton in neurons

## Comment
Disease class: tauopathy
Affected region: basal ganglia, brain stem, cerebellum
Microscopic lesion: tau positive inclusions

## Cross-references
ICD-11: 8A00.10
MeSH: D013494 C537240
OMIM: 601104 260540

## References
Williams DR and Lees AJ. Progressive supranuclear palsy: clinicopathological concepts and diagnostic challenges. Lancet Neurol 8:270-9 (2009) doi:10.1016/S1474-4422(09)70042-0
Houghton DJ and Litvan I. Unraveling progressive supranuclear palsy: from the bedside back to the bench. Parkinsonism Relat Disord 13 Suppl 3:S341-6 (2007) doi:10.1016/S1353-8020(08)70028-2
Dickson DW et al. Progressive supranuclear palsy: pathology and genetics. Brain Pathol 17:74-82 (2007) doi:10.1111/j.1750-3639.2007.00054.x
Pastor P and Tolosa E. Progressive supranuclear palsy: clinical and genetic aspects. Curr Opin Neurol 15:429-37 (2002) doi:10.1097/00019052-200208000-00005
Conrad C et al. Genetic evidence for the involvement of tau in progressive supranuclear palsy. Ann Neurol 41:277-81 (1997) PMID:9029080 [PSNP1]
Pastor P et al. Familial atypical progressive supranuclear palsy associated with homozigosity for the delN296 mutation in the tau gene.
